CSGALNACT2 (Homo sapiens): relations recorded in Comparative Toxicogenomics Database
Pathway Commons computed the links between genes from records about chemicals. Many just mean that two genes share a chemical or a treatment in the cited papers.

CSGALNACT2 is affected by 2,3,7,8-tetrachlorodibenzodioxine [PMID 17101203]; 4,4'-sulfonyldiphenol [PMID 31601247]; Arsenic [PMID 32525701]; CGP 52608 [PMID 28238834]; Lactic Acid [PMID 30851411]; N(alpha)-methyl-L-tryptophan [PMID 31054353]; Silver [PMID 26014281]; aflatoxin B1 [PMID 21641981, 22100608]; all-trans-retinoic acid [PMID 23724009, 33167477]; amphotericin B [PMID 28534445]; atrazine [PMID 22378314, 22982499]; benzo[a]pyrene [PMID 19770486, 21632981, 27901495]; benzo[a]pyrene diol epoxide I [PMID 20382639]; bisphenol A [PMID 29275510, 30816183, 30903817, 34947998]; butanal [PMID 26079696]; cisplatin [PMID 27392435]; cobalt dichloride [PMID 19376846]; copper(II) sulfate [PMID 19549813]; crocidolite asbestos [PMID 18687144, 25757056]; cyclosporin A [PMID 20106945, 25562108]; dexamethasone [PMID 25047013]; diuron [PMID 35967413]; ethyl methanesulfonate [PMID 23649840]; leflunomide [PMID 28988120]; methyl methanesulfonate [PMID 23649840].
CSGALNACT2 is affected by paracetamol [PMID 21420995, 22230336, 29067470, 33387578]; pentanal [PMID 26079696]; quercetin [PMID 21632981]; silicon dioxide [PMID 23806026, 25895662]; sodium arsenite [PMID 34032870]; tris(2-butoxyethyl) phosphate [PMID 29024780]; urethane [PMID 28818685]; zebularine [PMID 19194470].
CSGALNACT2 is in a complex with RORA.